ADIPOQ, adiponectin, C1Q and collagen domain containing (Macaca mulatta)

Lipid-related gene in the LIPID MAPS Proteome Database (LMP013736). Gene ID 574212. UniProt Q95JD7.

Synonyms: APM1;
Alternate names: adiponectin;
Map Location: chromosome:2
Similarity: Contains C1q domain.
KEGG pathways: AMPK signaling pathway; Adipocytokine signaling pathway; Non-alcoholic fatty liver disease (NAFLD); PPAR signaling pathway; Type II diabetes mellitus
GO function: hormone activity (ISS); receptor binding (ISS)
GO process: adiponectin-activated signaling pathway (IEA); brown fat cell differentiation (ISS); cellular response to drug (ISS); cellular response to insulin stimulus (ISS); detection of oxidative stress (ISS); fatty acid beta-oxidation (ISS); fatty acid oxidation (ISS); glucose homeostasis (ISS); glucose metabolic process (ISS); low-density lipoprotein particle clearance (ISS); negative regulation of DNA biosynthetic process (ISS); negative regulation of ERK1 and ERK2 cascade (ISS); negative regulation of I-kappaB kinase/NF-kappaB signaling (ISS); negative regulation of MAP kinase activity (ISS); negative regulation of blood pressure (ISS); negative regulation of cell migration (ISS); negative regulation of fat cell differentiation (ISS); negative regulation of gluconeogenesis (ISS); negative regulation of granulocyte differentiation (ISS); negative regulation of heterotypic cell-cell adhesion (ISS); negative regulation of inflammatory response (ISS); negative regulation of intracellular protein transport (ISS); negative regulation of low-density lipoprotein particle receptor biosynthetic process (ISS); negative regulation of macrophage derived foam cell differentiation (ISS); negative regulation of macrophage differentiation (ISS); negative regulation of metanephric mesenchymal cell migration (ISS); negative regulation of phagocytosis (ISS); negative regulation of platelet-derived growth factor receptor signaling pathway (ISS); negative regulation of platelet-derived growth factor receptor-alpha signaling pathway (ISS); negative regulation of protein autophosphorylation (ISS); negative regulation of receptor binding (ISS); negative regulation of smooth muscle cell migration (ISS); negative regulation of smooth muscle cell proliferation (ISS); negative regulation of synaptic transmission (ISS); negative regulation of transcription, DNA-templated (ISS); negative regulation of tumor necrosis factor production (ISS); negative regulation of tumor necrosis factor-mediated signaling pathway (ISS); positive regulation of I-kappaB kinase/NF-kappaB signaling (ISS); positive regulation of cAMP-dependent protein kinase activity (ISS); positive regulation of cellular protein metabolic process (ISS); positive regulation of cholesterol efflux (ISS); positive regulation of fatty acid metabolic process (ISS); positive regulation of glucose import (ISS); positive regulation of glycogen (starch) synthase activity (ISS); positive regulation of interleukin-8 production (ISS); positive regulation of metanephric glomerular visceral epithelial cell development (ISS); positive regulation of monocyte chemotactic protein-1 production (ISS); positive regulation of myeloid cell apoptotic process (ISS); positive regulation of protein kinase A signaling (ISS); positive regulation of protein phosphorylation (ISS); positive regulation of renal albumin absorption (ISS); positive regulation of signal transduction (ISS); protein homooligomerization (ISS); protein localization to plasma membrane (ISS); regulation of glucose metabolic process (ISS); response to glucose (ISS); response to tumor necrosis factor (ISS)
GO component: cell periphery (ISS); cell surface (ISS); collagen trimer (IEA); endoplasmic reticulum (ISS); extracellular space (ISS); perinuclear region of cytoplasm (ISS)
Domains: Adiponectin; Collagen triple helix repeat; Complement C1q protein; Tumour necrosis factor-like domain